MNXR95875: Acyl-phosphate:glycerol-3-phosphate acyltransferase (C18:1)

Reaction: Octadecanoyl-phosphate (n-C18:1) (MNXM147529) + sn-glycerol 3-phosphate (MNXM66) = 1-(11E-octadecenoyl)-sn-glycero-3-phosphate (MNXM732145) + phosphate (MNXM9)
Not balanced or not checked.

The same reaction in each source database:
- BiGG APG3PAT181 (Acyl-phosphate:glycerol-3-phosphate acyltransferase (C18:1)): 1-octadec-11-enoyl-sn-glycerol 3-phosphate + H+ + Phosphate = Glycerol 3-phosphate + Octadecanoyl-phosphate (n-C18:1)
